long-chain fatty acyl-CoA (Homo sapiens): relations recorded in HumanCyc
Pathway Commons derived these pairs by rule from the database's reactions. Any PMIDs belong to those reactions, and may not test the pair.

long-chain fatty acyl-CoA is used to produce long-chain fatty acid ethyl ester.
long-chain fatty acyl-CoA reacts with (R)-carnitine; cholesterol; ethanol; long-chain fatty alcohol.